Caption: Major corticosteroid metabolic pathways (see [] for a more detailed pathway). Large arrows show pathways to other metabolites.
Paper: HPLC MS-MS Analysis Shows Measurement of Corticosterone in Egg Albumen Is Not a Valid Indicator of Chicken Welfare. Malcolm P. Caulfield, et al. Animals (Basel). 2020 May;10(5):821. PMC7278396, Figure 1
Pathway figure: Major corticosteroid metabolic pathways (see  for a more detailed pathway)
